TVP23C-CDRT4 (Homo sapiens): relations recorded in Comparative Toxicogenomics Database

TVP23C-CDRT4 is affected by sodium arsenite [PMID 28595984].